Organism: Mus musculus
Assembly: Homotrimer

Components:
- Emilin2 (EMILIN-2, UniProt Q8K482), 3 copies

Evidence: biological system reconstruction evidence based on homology evidence used in manual assertion (ECO:0005610)
References: PMID 22566882, PMID 10821830

Complex: EMILIN-2 complex
Complex Portal accession: CPX-438
Also called: Elastic microfibrillar interface 2 complex

Glycoprotein complex of the C1q/TNF superfamily found in the extracellular matrix (ECM) where it is an important component of the elastic fiber system. It is involved in cell adhesion, migration and proliferation, angiogenesis, blood pressure control and blood coagulation, apoptosis, platelet aggregation and possibly anti-microbial activities. Its function is strongly linked to its ability to bind integrins alpha4-beta1 (CPX-3118) and alpha9-beta1 (CPX-3123) via its gC1q domain. Also detected outside blood vessels in central nervous cell cells.

Properties: The basic functional unit is a homotrimer but these will combine and form supramolecular EMILIN structures of several million Dalton. The gC1q domain is crucial for the trimerisation and multimerisation.

Gene Ontology: EMILIN complex (GO:1990971); positive regulation of defense response to bacterium (GO:1900426); negative regulation of cell migration (GO:0030336); positive regulation of blood coagulation (GO:0030194); regulation of blood pressure (GO:0008217); positive regulation of angiogenesis (GO:0045766); positive regulation of platelet aggregation (GO:1901731); regulation of cell proliferation (GO:0042127); positive regulation of apoptotic process (GO:0043065); integrin binding involved in cell-matrix adhesion (GO:0098640); cell adhesion mediated by integrin (GO:0033627); extracellular matrix structural constituent (GO:0005201); extracellular matrix (GO:0031012)